Vitamin B12 metabolism in Homo sapiens
Subsystem of Recon 2, a genome-scale metabolic model of Homo sapiens, version 2.04. It holds 3 reactions and 1 gene.

reaction | equation | compartment | EC | gene rule | PMID
NADH:cob(III)alamine oxidoreductase | H+ + NADH + 2 Aquacob(III)alamin → 2 H2O + NAD+ + 2 Cob(II)alamin | cytosol | 1.16.1.3 | - | 14633777
RE2493 | S-Adenosyl-L-methionine + Cob(II)alamin → 4 H+ + S-Adenosyl-L-homocysteine + Methylcobalamin | cytosol | 2.1.1.13 | - | 10377254
cob(I)alamin adenosyltransferase, mitochondrial | H+ + ATP + Cob(I)alamin ⇌ Adenosylcobalamin + triphosphate(5-) | mitochondrion | 2.5.1.17 | MMAA | 12438653, 14633777, 6313022